A KEGG ortholog group

This ortholog is anti-sigma-H factor RshA.
KEGG ortholog K29218
Symbol: rshA
